tdrd12 (ZFIN:ZDB-GENE-121214-348)
Organism: Danio rerio
Type: Gene Ontology causal activity model

Annotated activities:
- tdrd12 acts causally upstream of or within germ cell development [mutant phenotype: PMID 28590408]